Ortholog: ceramide glucosyltransferase
KEGG ortholog K00720
Symbol: UGCG
EC: 2.4.1.80

[Reactions catalysed]
* UDP-glucose + N-Acylsphingosine <=> UDP + Glucosylceramide (R01497)
* UDP-D-glucose + N-Acylsphingosine <=> UDP + Glucosylceramide (R06275)

[Pathways]
* Sphingolipid metabolism (map00600)
* Metabolic pathways (map01100)
* Cornified envelope formation (map04382)

[Modules]
* Lactosylceramide biosynthesis (M00066)

[Functional classification]
* KEGG Orthology (KO) > Brite Hierarchies > Protein families: metabolism > Glycosyltransferases
* Enzymes > 2. Transferases > 2.4  Glycosyltransferases > 2.4.1  Hexosyltransferases > 2.4.1.80  ceramide glucosyltransferase
* Glycosyltransferases > Glycolipid biosynthesis > Glycosphingolipid

[Genes in model organisms]
* Homo sapiens (human): UGCG
* Mus musculus (house mouse): Ugcg
* Drosophila melanogaster (fruit fly): GlcT
* Caenorhabditis elegans (nematode): cgt-2, cgt-3, cgt-1
* Rattus norvegicus (rat): Ugcg
* Danio rerio (zebrafish): ugcg
* Synechocystis sp. PCC 6803: slr0813

[Cross-references]
* COG: COG1215
* GO: 0008120
* TC: 4.D.1.4
* CAZy: GT21

[References]
* Ichikawa S et al. Expression cloning of a cDNA for human ceramide glucosyltransferase that catalyzes the first glycosylation step of glycosphingolipid synthesis. Proc Natl Acad Sci U S A 93:4638-43 (1996) PMID:8643456
